Equation: alpha-D-glucose = alpha-D-fructose
Left side:
- alpha-D-glucose [α-D-glucose]: CHEBI:17925; formula C6H12O6, charge 0; SMILES OC[C@H]1O[C@H](O)[C@H](O)[C@@H](O)[C@@H]1O
Right side:
- alpha-D-fructose [α-D-fructofuranose]: CHEBI:37720; formula C6H12O6, charge 0; SMILES OC[C@H]1O[C@@](O)(CO)[C@@H](O)[C@@H]1O
Reaction SMILES (left to right): OC[C@H]1O[C@H](O)[C@H](O)[C@@H](O)[C@@H]1O>>OC[C@H]1O[C@@](O)(CO)[C@@H](O)[C@@H]1O
Status: approved, chemically balanced.

Literature: PMID:12369908, PMID:2734296, PMID:29569257, PMID:5550812, PMID:2023950, PMID:7906142

Enzyme classification: EC 5.3.1.5, xylose isomerase
Cross-references: MetaCyc GLUCISOM-RXN; KEGG R00307; KEGG R00878
Rhea entry RHEA:28546.
